Type: protein
Organism: Homo sapiens

Curated causal relations that act on it:
1. BMP1 (Bone morphogenetic protein 1) up-regulates the activity of [this protein] by cleavage at Asp1549 (IKTEEISeVKMDAEF).
  Evidence (PMID 11741999; Homo sapiens, HEK-293-EBNA cell): BMP-1 Can Efficiently Cleave Pro-α1(V) N-propeptides and Pro-α2(V) C-propeptides and Less Efficiently Cleave Pro-α1(V) C-propeptides in Vitro.NH2-terminal sequencing of an ∼35-kDa band in the BMP-1-treated material (N-α1(V), Fig. 3 B,lanes 2 and 3) showed it to correspond to the NH2-terminal portion of the pro-α1(V) N-propeptide previously shown to be cleaved in pro-α1(V)3 homotrimers by BMP-1 (39), whereas NH2-terminal sequencing of an ∼38-kDa band (C-α1(V)BMP-1, Fig. 3 B,lanes 2 and 3) showed it to correspond to pro-α1(V) C-propeptides cleaved between Asp-1594 and Asp-1595.

Regulated entity: COL5A1
Identifier: P20908
Protein name: Collagen alpha-1(V) chain